Text mining of the figure suggests these Homo sapiens genes: TRD, PDCD1, TRA, TRB, TRG, CD274, CTLA4

Caption: CTLA-4 and PD-1 pathway inhibition. CTLA-4 inhibition allows for activation and proliferation of more T-cell clones, and reduces Treg-mediated immunosuppression. PD-1 pathway inhibition restores the activity of antitumour T cells that have become quiescent.CTLA-4, cytotoxic T-lymphocyte-associated antigen 4; MHC, major histocompatibility complex; PD-1, programmed death 1; PD-L, programmed death ligand 1; TCR, T-cell receptor; Treg, regulatory T cell.
Paper: The evolving immunotherapeutic landscape in advanced oesophagogastric cancer. Michael Flynn, et al. Ther Adv Med Oncol. 2018;10:1758835918786228. PMC6048671, F1
Pathway figure: CTLA-4 and PD-1 pathway inhibition
